# p18-p14-Mp1 complex
Organism: Mus musculus
Source: CORUM 5.0

Subunits:
Lamtor1
Lamtor2
Lamtor3